perfluoro-n-nonanoic acid (part 1 of 3)
Gadus morhua, Comparative Toxicogenomics Database, MeSH C101816

Perfluoro-n-nonanoic acid results in increased expression of mRNA:
- ANGPTL4, ANKRD1A, C6, CREB5, CYP19A1A, DHRS3B, H1-0, HEPHL1B, IKBKB, LECT2L, NDUFS1, P4HA2, PPEF2, RAB37, SERPINH1B, SLC35D2, STEAP4, SYT11B (PMID 33138996)

Perfluoro-n-nonanoic acid results in decreased expression of mRNA:
- CALD1B, MYH11A, PDLIM3A (PMID 33138996)

Interactions in context:
- [perfluorooctane sulfonic acid co-treated with perfluorooctanoic acid co-treated with perfluoro-n-nonanoic acid] results in decreased expression of AATKB mRNA (PMID 33138996)
- [perfluorooctane sulfonic acid co-treated with perfluorooctanoic acid co-treated with perfluoro-n-nonanoic acid] results in increased expression of ABAT mRNA (PMID 33138996)
- [perfluorooctane sulfonic acid co-treated with perfluorooctanoic acid co-treated with perfluoro-n-nonanoic acid] results in increased expression of ABLIM1A mRNA (PMID 33138996)
- [perfluorooctane sulfonic acid co-treated with perfluorooctanoic acid co-treated with perfluoro-n-nonanoic acid] results in increased expression of ADAM15 mRNA (PMID 33138996)
- [perfluorooctane sulfonic acid co-treated with perfluorooctanoic acid co-treated with perfluoro-n-nonanoic acid] results in increased expression of ADAM8B mRNA (PMID 33138996)
- [perfluorooctane sulfonic acid co-treated with perfluorooctanoic acid co-treated with perfluoro-n-nonanoic acid] results in increased expression of ADAMTS20 mRNA (PMID 33138996)
- [perfluorooctane sulfonic acid co-treated with perfluorooctanoic acid co-treated with perfluoro-n-nonanoic acid] results in increased expression of ADAMTSL3 mRNA (PMID 33138996)
- [perfluorooctane sulfonic acid co-treated with perfluorooctanoic acid co-treated with perfluoro-n-nonanoic acid] results in increased expression of ADAMTSL5 mRNA (PMID 33138996)
- [perfluorooctane sulfonic acid co-treated with perfluorooctanoic acid co-treated with perfluoro-n-nonanoic acid] results in increased expression of ADCY6B mRNA (PMID 33138996)
- [perfluorooctane sulfonic acid co-treated with perfluorooctanoic acid co-treated with perfluoro-n-nonanoic acid] results in increased expression of AFAP1L1A mRNA (PMID 33138996)
- [perfluorooctane sulfonic acid co-treated with perfluorooctanoic acid co-treated with perfluoro-n-nonanoic acid] results in increased expression of AGTR2 mRNA (PMID 33138996)
- [perfluorooctane sulfonic acid co-treated with perfluorooctanoic acid co-treated with perfluoro-n-nonanoic acid] results in decreased expression of AHCTF1 mRNA (PMID 33138996)
- [perfluorooctane sulfonic acid co-treated with perfluorooctanoic acid co-treated with perfluoro-n-nonanoic acid] results in increased expression of ALAS2 mRNA (PMID 33138996)
- [perfluorooctane sulfonic acid co-treated with perfluorooctanoic acid co-treated with perfluoro-n-nonanoic acid] results in increased expression of ALDH1A3 mRNA (PMID 33138996)
- [perfluorooctane sulfonic acid co-treated with perfluorooctanoic acid co-treated with perfluoro-n-nonanoic acid] results in increased expression of ALDOCB mRNA (PMID 33138996)
- [perfluorooctane sulfonic acid co-treated with perfluorooctanoic acid co-treated with perfluoro-n-nonanoic acid] results in decreased expression of ALG11 mRNA (PMID 33138996)
- [perfluorooctane sulfonic acid co-treated with perfluorooctanoic acid co-treated with perfluoro-n-nonanoic acid] results in decreased expression of ANAPC2 mRNA (PMID 33138996)
- [perfluorooctane sulfonic acid co-treated with perfluorooctanoic acid co-treated with perfluoro-n-nonanoic acid] results in increased expression of ANGPTL4 mRNA (PMID 33138996)
- [perfluorooctane sulfonic acid co-treated with perfluorooctanoic acid co-treated with perfluoro-n-nonanoic acid] results in decreased expression of ANKHD1 mRNA (PMID 33138996)
- [perfluorooctane sulfonic acid co-treated with perfluorooctanoic acid co-treated with perfluoro-n-nonanoic acid] results in decreased expression of ANKRD12 mRNA (PMID 33138996)
- [perfluorooctane sulfonic acid co-treated with perfluorooctanoic acid co-treated with perfluoro-n-nonanoic acid] results in increased expression of ANKRD1A mRNA (PMID 33138996)
- [perfluorooctane sulfonic acid co-treated with perfluorooctanoic acid co-treated with perfluoro-n-nonanoic acid] results in increased expression of ANXA13 mRNA (PMID 33138996)
- [perfluorooctane sulfonic acid co-treated with perfluorooctanoic acid co-treated with perfluoro-n-nonanoic acid] results in increased expression of ANXA1A mRNA (PMID 33138996)
- [perfluorooctane sulfonic acid co-treated with perfluorooctanoic acid co-treated with perfluoro-n-nonanoic acid] results in increased expression of ANXA2A mRNA (PMID 33138996)
- [perfluorooctane sulfonic acid co-treated with perfluorooctanoic acid co-treated with perfluoro-n-nonanoic acid] results in increased expression of ANXA2B mRNA (PMID 33138996)
- [perfluorooctane sulfonic acid co-treated with perfluorooctanoic acid co-treated with perfluoro-n-nonanoic acid] results in increased expression of ANXA5B mRNA (PMID 33138996)
- [perfluorooctane sulfonic acid co-treated with perfluorooctanoic acid co-treated with perfluoro-n-nonanoic acid] results in increased expression of APLP1 mRNA (PMID 33138996)
- [perfluorooctane sulfonic acid co-treated with perfluorooctanoic acid co-treated with perfluoro-n-nonanoic acid] results in increased expression of APLP2 mRNA (PMID 33138996)
- [perfluorooctane sulfonic acid co-treated with perfluorooctanoic acid co-treated with perfluoro-n-nonanoic acid] results in increased expression of APOEB mRNA (PMID 33138996)
- [perfluorooctane sulfonic acid co-treated with perfluorooctanoic acid co-treated with perfluoro-n-nonanoic acid] results in decreased expression of ARHGAP45B mRNA (PMID 33138996)
- [perfluorooctane sulfonic acid co-treated with perfluorooctanoic acid co-treated with perfluoro-n-nonanoic acid] results in decreased expression of ARHGEF28 mRNA (PMID 33138996)
- [perfluorooctane sulfonic acid co-treated with perfluorooctanoic acid co-treated with perfluoro-n-nonanoic acid] results in increased expression of ARMC3 mRNA (PMID 33138996)
- [perfluorooctane sulfonic acid co-treated with perfluorooctanoic acid co-treated with perfluoro-n-nonanoic acid] results in increased expression of ARSJ mRNA (PMID 33138996)
- [perfluorooctane sulfonic acid co-treated with perfluorooctanoic acid co-treated with perfluoro-n-nonanoic acid] results in increased expression of ATF3 mRNA (PMID 33138996)
- [perfluorooctane sulfonic acid co-treated with perfluorooctanoic acid co-treated with perfluoro-n-nonanoic acid] results in increased expression of ATP1B1A mRNA (PMID 33138996)
- [perfluorooctane sulfonic acid co-treated with perfluorooctanoic acid co-treated with perfluoro-n-nonanoic acid] results in increased expression of ATP2B2 mRNA (PMID 33138996)
- [perfluorooctane sulfonic acid co-treated with perfluorooctanoic acid co-treated with perfluoro-n-nonanoic acid] results in decreased expression of ATP2C1 mRNA (PMID 33138996)
- [perfluorooctane sulfonic acid co-treated with perfluorooctanoic acid co-treated with perfluoro-n-nonanoic acid] results in decreased expression of ATP8A2 mRNA (PMID 33138996)
- [perfluorooctane sulfonic acid co-treated with perfluorooctanoic acid co-treated with perfluoro-n-nonanoic acid] results in increased expression of AXIN2 mRNA (PMID 33138996)
- [perfluorooctane sulfonic acid co-treated with perfluorooctanoic acid co-treated with perfluoro-n-nonanoic acid] results in increased expression of AXL mRNA (PMID 33138996)
- [perfluorooctane sulfonic acid co-treated with perfluorooctanoic acid co-treated with perfluoro-n-nonanoic acid] results in increased expression of B3GAT1 mRNA (PMID 33138996)
- [perfluorooctane sulfonic acid co-treated with perfluorooctanoic acid co-treated with perfluoro-n-nonanoic acid] results in increased expression of BAG2 mRNA (PMID 33138996)
- [perfluorooctane sulfonic acid co-treated with perfluorooctanoic acid co-treated with perfluoro-n-nonanoic acid] results in increased expression of BAG3 mRNA (PMID 33138996)
- [perfluorooctane sulfonic acid co-treated with perfluorooctanoic acid co-treated with perfluoro-n-nonanoic acid] results in increased expression of BCAM mRNA (PMID 33138996)
- [perfluorooctane sulfonic acid co-treated with perfluorooctanoic acid co-treated with perfluoro-n-nonanoic acid] results in increased expression of BCAR1 mRNA (PMID 33138996)
- [perfluorooctane sulfonic acid co-treated with perfluorooctanoic acid co-treated with perfluoro-n-nonanoic acid] results in decreased expression of BICRA mRNA (PMID 33138996)
- [perfluorooctane sulfonic acid co-treated with perfluorooctanoic acid co-treated with perfluoro-n-nonanoic acid] results in increased expression of BMP4 mRNA (PMID 33138996)
- [perfluorooctane sulfonic acid co-treated with perfluorooctanoic acid co-treated with perfluoro-n-nonanoic acid] results in increased expression of BNC1 mRNA (PMID 33138996)
- [perfluorooctane sulfonic acid co-treated with perfluorooctanoic acid co-treated with perfluoro-n-nonanoic acid] results in decreased expression of BRPF3B mRNA (PMID 33138996)
- [perfluorooctane sulfonic acid co-treated with perfluorooctanoic acid co-treated with perfluoro-n-nonanoic acid] results in increased expression of C7A mRNA (PMID 33138996)
- [perfluorooctane sulfonic acid co-treated with perfluorooctanoic acid co-treated with perfluoro-n-nonanoic acid] results in increased expression of CA4B mRNA (PMID 33138996)
- [perfluorooctane sulfonic acid co-treated with perfluorooctanoic acid co-treated with perfluoro-n-nonanoic acid] results in increased expression of CACNA1FB mRNA (PMID 33138996)
- [perfluorooctane sulfonic acid co-treated with perfluorooctanoic acid co-treated with perfluoro-n-nonanoic acid] results in increased expression of CACNB2 mRNA (PMID 33138996)
- [perfluorooctane sulfonic acid co-treated with perfluorooctanoic acid co-treated with perfluoro-n-nonanoic acid] results in increased expression of CAPN2B mRNA (PMID 33138996)
- [perfluorooctane sulfonic acid co-treated with perfluorooctanoic acid co-treated with perfluoro-n-nonanoic acid] results in increased expression of CAPNS1 mRNA (PMID 33138996)
- [perfluorooctane sulfonic acid co-treated with perfluorooctanoic acid co-treated with perfluoro-n-nonanoic acid] results in increased expression of CARHSP1 mRNA (PMID 33138996)
- [perfluorooctane sulfonic acid co-treated with perfluorooctanoic acid co-treated with perfluoro-n-nonanoic acid] results in increased expression of CAV1 mRNA (PMID 33138996)
- [perfluorooctane sulfonic acid co-treated with perfluorooctanoic acid co-treated with perfluoro-n-nonanoic acid] results in increased expression of CAV2 mRNA (PMID 33138996)
- [perfluorooctane sulfonic acid co-treated with perfluorooctanoic acid co-treated with perfluoro-n-nonanoic acid] results in increased expression of CAVIN1B mRNA (PMID 33138996)
- [perfluorooctane sulfonic acid co-treated with perfluorooctanoic acid co-treated with perfluoro-n-nonanoic acid] results in increased expression of CBFB mRNA (PMID 33138996)
- [perfluorooctane sulfonic acid co-treated with perfluorooctanoic acid co-treated with perfluoro-n-nonanoic acid] results in increased expression of CCDC85B mRNA (PMID 33138996)
- [perfluorooctane sulfonic acid co-treated with perfluorooctanoic acid co-treated with perfluoro-n-nonanoic acid] results in increased expression of CCN1 mRNA (PMID 33138996)
- [perfluorooctane sulfonic acid co-treated with perfluorooctanoic acid co-treated with perfluoro-n-nonanoic acid] results in increased expression of CCND2A mRNA (PMID 33138996)
- [perfluorooctane sulfonic acid co-treated with perfluorooctanoic acid co-treated with perfluoro-n-nonanoic acid] results in increased expression of CD151 mRNA (PMID 33138996)
- [perfluorooctane sulfonic acid co-treated with perfluorooctanoic acid co-treated with perfluoro-n-nonanoic acid] results in increased expression of CD81A mRNA (PMID 33138996)
- [perfluorooctane sulfonic acid co-treated with perfluorooctanoic acid co-treated with perfluoro-n-nonanoic acid] results in increased expression of CD82B mRNA (PMID 33138996)
- [perfluorooctane sulfonic acid co-treated with perfluorooctanoic acid co-treated with perfluoro-n-nonanoic acid] results in increased expression of CD9A mRNA (PMID 33138996)
- [perfluorooctane sulfonic acid co-treated with perfluorooctanoic acid co-treated with perfluoro-n-nonanoic acid] results in increased expression of CDAB mRNA (PMID 33138996)
- [perfluorooctane sulfonic acid co-treated with perfluorooctanoic acid co-treated with perfluoro-n-nonanoic acid] results in increased expression of CDC42EP5 mRNA (PMID 33138996)
- [perfluorooctane sulfonic acid co-treated with perfluorooctanoic acid co-treated with perfluoro-n-nonanoic acid] results in increased expression of CDH13 mRNA (PMID 33138996)
- [perfluorooctane sulfonic acid co-treated with perfluorooctanoic acid co-treated with perfluoro-n-nonanoic acid] results in decreased expression of CDK12 mRNA (PMID 33138996)
- [perfluorooctane sulfonic acid co-treated with perfluorooctanoic acid co-treated with perfluoro-n-nonanoic acid] results in increased expression of CDON mRNA (PMID 33138996)
- [perfluorooctane sulfonic acid co-treated with perfluorooctanoic acid co-treated with perfluoro-n-nonanoic acid] results in increased expression of CEBPB mRNA (PMID 33138996)
- [perfluorooctane sulfonic acid co-treated with perfluorooctanoic acid co-treated with perfluoro-n-nonanoic acid] results in increased expression of CEBPD mRNA (PMID 33138996)
- [perfluorooctane sulfonic acid co-treated with perfluorooctanoic acid co-treated with perfluoro-n-nonanoic acid] results in decreased expression of CEP152 mRNA (PMID 33138996)
- [perfluorooctane sulfonic acid co-treated with perfluorooctanoic acid co-treated with perfluoro-n-nonanoic acid] results in decreased expression of CEP170B mRNA (PMID 33138996)
- [perfluorooctane sulfonic acid co-treated with perfluorooctanoic acid co-treated with perfluoro-n-nonanoic acid] results in decreased expression of CEP192 mRNA (PMID 33138996)
- [perfluorooctane sulfonic acid co-treated with perfluorooctanoic acid co-treated with perfluoro-n-nonanoic acid] results in increased expression of CFAP36 mRNA (PMID 33138996)
- [perfluorooctane sulfonic acid co-treated with perfluorooctanoic acid co-treated with perfluoro-n-nonanoic acid] results in increased expression of CFTR mRNA (PMID 33138996)
- [perfluorooctane sulfonic acid co-treated with perfluorooctanoic acid co-treated with perfluoro-n-nonanoic acid] results in decreased expression of CGNB mRNA (PMID 33138996)
- [perfluorooctane sulfonic acid co-treated with perfluorooctanoic acid co-treated with perfluoro-n-nonanoic acid] results in decreased expression of CHD7 mRNA (PMID 33138996)
- [perfluorooctane sulfonic acid co-treated with perfluorooctanoic acid co-treated with perfluoro-n-nonanoic acid] results in decreased expression of CHD9 mRNA (PMID 33138996)
- [perfluorooctane sulfonic acid co-treated with perfluorooctanoic acid co-treated with perfluoro-n-nonanoic acid] results in increased expression of CMKLR1 mRNA (PMID 33138996)
- [perfluorooctane sulfonic acid co-treated with perfluorooctanoic acid co-treated with perfluoro-n-nonanoic acid] results in increased expression of CMTM4 mRNA (PMID 33138996)
- [perfluorooctane sulfonic acid co-treated with perfluorooctanoic acid co-treated with perfluoro-n-nonanoic acid] results in decreased expression of CNOT4A mRNA (PMID 33138996)
- [perfluorooctane sulfonic acid co-treated with perfluorooctanoic acid co-treated with perfluoro-n-nonanoic acid] results in increased expression of CNTD1 mRNA (PMID 33138996)
- [perfluorooctane sulfonic acid co-treated with perfluorooctanoic acid co-treated with perfluoro-n-nonanoic acid] results in increased expression of COL1A1A mRNA (PMID 33138996)
- [perfluorooctane sulfonic acid co-treated with perfluorooctanoic acid co-treated with perfluoro-n-nonanoic acid] results in increased expression of COL5A1 mRNA (PMID 33138996)
- [perfluorooctane sulfonic acid co-treated with perfluorooctanoic acid co-treated with perfluoro-n-nonanoic acid] results in increased expression of COL5A2A mRNA (PMID 33138996)
- [perfluorooctane sulfonic acid co-treated with perfluorooctanoic acid co-treated with perfluoro-n-nonanoic acid] results in increased expression of COL6A1 mRNA (PMID 33138996)
- [perfluorooctane sulfonic acid co-treated with perfluorooctanoic acid co-treated with perfluoro-n-nonanoic acid] results in increased expression of COMTD1 mRNA (PMID 33138996)
- [perfluorooctane sulfonic acid co-treated with perfluorooctanoic acid co-treated with perfluoro-n-nonanoic acid] results in increased expression of CORO2BB mRNA (PMID 33138996)
- [perfluorooctane sulfonic acid co-treated with perfluorooctanoic acid co-treated with perfluoro-n-nonanoic acid] results in increased expression of COTL1 mRNA (PMID 33138996)
- [perfluorooctane sulfonic acid co-treated with perfluorooctanoic acid co-treated with perfluoro-n-nonanoic acid] results in increased expression of CPNE4B mRNA (PMID 33138996)
- [perfluorooctane sulfonic acid co-treated with perfluorooctanoic acid co-treated with perfluoro-n-nonanoic acid] results in increased expression of CPS1 mRNA (PMID 33138996)
- [perfluorooctane sulfonic acid co-treated with perfluorooctanoic acid co-treated with perfluoro-n-nonanoic acid] results in increased expression of CRABP2B mRNA (PMID 33138996)
- [perfluorooctane sulfonic acid co-treated with perfluorooctanoic acid co-treated with perfluoro-n-nonanoic acid] results in increased expression of CREB5 mRNA (PMID 33138996)
- [perfluorooctane sulfonic acid co-treated with perfluorooctanoic acid co-treated with perfluoro-n-nonanoic acid] results in increased expression of CRHR2 mRNA (PMID 33138996)
- [perfluorooctane sulfonic acid co-treated with perfluorooctanoic acid co-treated with perfluoro-n-nonanoic acid] results in increased expression of CRISPLD2 mRNA (PMID 33138996)
- [perfluorooctane sulfonic acid co-treated with perfluorooctanoic acid co-treated with perfluoro-n-nonanoic acid] results in increased expression of CRTAP mRNA (PMID 33138996)
- [perfluorooctane sulfonic acid co-treated with perfluorooctanoic acid co-treated with perfluoro-n-nonanoic acid] results in increased expression of CSRP1A mRNA (PMID 33138996)
- [perfluorooctane sulfonic acid co-treated with perfluorooctanoic acid co-treated with perfluoro-n-nonanoic acid] results in increased expression of CSRP1B mRNA (PMID 33138996)
- [perfluorooctane sulfonic acid co-treated with perfluorooctanoic acid co-treated with perfluoro-n-nonanoic acid] results in increased expression of CTSBB mRNA (PMID 33138996)
- [perfluorooctane sulfonic acid co-treated with perfluorooctanoic acid co-treated with perfluoro-n-nonanoic acid] results in increased expression of CTSK mRNA (PMID 33138996)
- [perfluorooctane sulfonic acid co-treated with perfluorooctanoic acid co-treated with perfluoro-n-nonanoic acid] results in increased expression of CXCL14 mRNA (PMID 33138996)
- [perfluorooctane sulfonic acid co-treated with perfluorooctanoic acid co-treated with perfluoro-n-nonanoic acid] results in increased expression of CYB5R2 mRNA (PMID 33138996)
- [perfluorooctane sulfonic acid co-treated with perfluorooctanoic acid co-treated with perfluoro-n-nonanoic acid] results in increased expression of CYP11A1.2 mRNA (PMID 33138996)
- [perfluorooctane sulfonic acid co-treated with perfluorooctanoic acid co-treated with perfluoro-n-nonanoic acid] results in increased expression of CYP19A1A mRNA (PMID 33138996)
- [perfluorooctane sulfonic acid co-treated with perfluorooctanoic acid co-treated with perfluoro-n-nonanoic acid] results in increased expression of DAG1 mRNA (PMID 33138996)
- [perfluorooctane sulfonic acid co-treated with perfluorooctanoic acid co-treated with perfluoro-n-nonanoic acid] results in increased expression of DAO.2 mRNA (PMID 33138996)
- [perfluorooctane sulfonic acid co-treated with perfluorooctanoic acid co-treated with perfluoro-n-nonanoic acid] results in increased expression of DFFB mRNA (PMID 33138996)
- [perfluorooctane sulfonic acid co-treated with perfluorooctanoic acid co-treated with perfluoro-n-nonanoic acid] results in increased expression of DGKAA mRNA (PMID 33138996)
- [perfluorooctane sulfonic acid co-treated with perfluorooctanoic acid co-treated with perfluoro-n-nonanoic acid] results in increased expression of DGKH mRNA (PMID 33138996)
- [perfluorooctane sulfonic acid co-treated with perfluorooctanoic acid co-treated with perfluoro-n-nonanoic acid] results in decreased expression of DHX57 mRNA (PMID 33138996)
- [perfluorooctane sulfonic acid co-treated with perfluorooctanoic acid co-treated with perfluoro-n-nonanoic acid] results in increased expression of DHX58 mRNA (PMID 33138996)
- [perfluorooctane sulfonic acid co-treated with perfluorooctanoic acid co-treated with perfluoro-n-nonanoic acid] results in increased expression of DLC1 mRNA (PMID 33138996)
- [perfluorooctane sulfonic acid co-treated with perfluorooctanoic acid co-treated with perfluoro-n-nonanoic acid] results in increased expression of DMC1 mRNA (PMID 33138996)
- [perfluorooctane sulfonic acid co-treated with perfluorooctanoic acid co-treated with perfluoro-n-nonanoic acid] results in increased expression of DNAH2 mRNA (PMID 33138996)
- [perfluorooctane sulfonic acid co-treated with perfluorooctanoic acid co-treated with perfluoro-n-nonanoic acid] results in increased expression of DNAJB4 mRNA (PMID 33138996)
- [perfluorooctane sulfonic acid co-treated with perfluorooctanoic acid co-treated with perfluoro-n-nonanoic acid] results in increased expression of DNAJB6B mRNA (PMID 33138996)
- [perfluorooctane sulfonic acid co-treated with perfluorooctanoic acid co-treated with perfluoro-n-nonanoic acid] results in increased expression of DNMT3BB.1 mRNA (PMID 33138996)
- [perfluorooctane sulfonic acid co-treated with perfluorooctanoic acid co-treated with perfluoro-n-nonanoic acid] results in decreased expression of DOP1B mRNA (PMID 33138996)
- [perfluorooctane sulfonic acid co-treated with perfluorooctanoic acid co-treated with perfluoro-n-nonanoic acid] results in increased expression of DPEP1 mRNA (PMID 33138996)
- [perfluorooctane sulfonic acid co-treated with perfluorooctanoic acid co-treated with perfluoro-n-nonanoic acid] results in increased expression of DPYSL3 mRNA (PMID 33138996)
- [perfluorooctane sulfonic acid co-treated with perfluorooctanoic acid co-treated with perfluoro-n-nonanoic acid] results in increased expression of DSPA mRNA (PMID 33138996)
- [perfluorooctane sulfonic acid co-treated with perfluorooctanoic acid co-treated with perfluoro-n-nonanoic acid] results in increased expression of DVL1A mRNA (PMID 33138996)
- [perfluorooctane sulfonic acid co-treated with perfluorooctanoic acid co-treated with perfluoro-n-nonanoic acid] results in decreased expression of E2F8 mRNA (PMID 33138996)
- [perfluorooctane sulfonic acid co-treated with perfluorooctanoic acid co-treated with perfluoro-n-nonanoic acid] results in increased expression of EHD2B mRNA (PMID 33138996)
- [perfluorooctane sulfonic acid co-treated with perfluorooctanoic acid co-treated with perfluoro-n-nonanoic acid] results in decreased expression of EHMT1B mRNA (PMID 33138996)
- [perfluorooctane sulfonic acid co-treated with perfluorooctanoic acid co-treated with perfluoro-n-nonanoic acid] results in increased expression of ELMO3 mRNA (PMID 33138996)
- [perfluorooctane sulfonic acid co-treated with perfluorooctanoic acid co-treated with perfluoro-n-nonanoic acid] results in increased expression of EMP3B mRNA (PMID 33138996)
- [perfluorooctane sulfonic acid co-treated with perfluorooctanoic acid co-treated with perfluoro-n-nonanoic acid] results in increased expression of ENPP6 mRNA (PMID 33138996)
- [perfluorooctane sulfonic acid co-treated with perfluorooctanoic acid co-treated with perfluoro-n-nonanoic acid] results in increased expression of EPDL1 mRNA (PMID 33138996)
- [perfluorooctane sulfonic acid co-treated with perfluorooctanoic acid co-treated with perfluoro-n-nonanoic acid] results in increased expression of EPHA3 mRNA (PMID 33138996)
- [perfluorooctane sulfonic acid co-treated with perfluorooctanoic acid co-treated with perfluoro-n-nonanoic acid] results in increased expression of EPHX4 mRNA (PMID 33138996)
- [perfluorooctane sulfonic acid co-treated with perfluorooctanoic acid co-treated with perfluoro-n-nonanoic acid] results in increased expression of ESYT1B mRNA (PMID 33138996)
- [perfluorooctane sulfonic acid co-treated with perfluorooctanoic acid co-treated with perfluoro-n-nonanoic acid] results in increased expression of ETS2 mRNA (PMID 33138996)
- [perfluorooctane sulfonic acid co-treated with perfluorooctanoic acid co-treated with perfluoro-n-nonanoic acid] results in increased expression of EVLB mRNA (PMID 33138996)
- [perfluorooctane sulfonic acid co-treated with perfluorooctanoic acid co-treated with perfluoro-n-nonanoic acid] results in increased expression of EZH1 mRNA (PMID 33138996)
- [perfluorooctane sulfonic acid co-treated with perfluorooctanoic acid co-treated with perfluoro-n-nonanoic acid] results in increased expression of F13A1B mRNA (PMID 33138996)
- [perfluorooctane sulfonic acid co-treated with perfluorooctanoic acid co-treated with perfluoro-n-nonanoic acid] results in increased expression of F3A mRNA (PMID 33138996)
- [perfluorooctane sulfonic acid co-treated with perfluorooctanoic acid co-treated with perfluoro-n-nonanoic acid] results in increased expression of FABP4A mRNA (PMID 33138996)
- [perfluorooctane sulfonic acid co-treated with perfluorooctanoic acid co-treated with perfluoro-n-nonanoic acid] results in increased expression of FADS6 mRNA (PMID 33138996)
- [perfluorooctane sulfonic acid co-treated with perfluorooctanoic acid co-treated with perfluoro-n-nonanoic acid] results in decreased expression of FARP2 mRNA (PMID 33138996)
- [perfluorooctane sulfonic acid co-treated with perfluorooctanoic acid co-treated with perfluoro-n-nonanoic acid] results in decreased expression of FAXCA mRNA (PMID 33138996)
- [perfluorooctane sulfonic acid co-treated with perfluorooctanoic acid co-treated with perfluoro-n-nonanoic acid] results in increased expression of FBLN1 mRNA (PMID 33138996)
- [perfluorooctane sulfonic acid co-treated with perfluorooctanoic acid co-treated with perfluoro-n-nonanoic acid] results in increased expression of FBXO36B mRNA (PMID 33138996)
- [perfluorooctane sulfonic acid co-treated with perfluorooctanoic acid co-treated with perfluoro-n-nonanoic acid] results in increased expression of FERMT1 mRNA (PMID 33138996)
- [perfluorooctane sulfonic acid co-treated with perfluorooctanoic acid co-treated with perfluoro-n-nonanoic acid] results in increased expression of FGF2 mRNA (PMID 33138996)
- [perfluorooctane sulfonic acid co-treated with perfluorooctanoic acid co-treated with perfluoro-n-nonanoic acid] results in increased expression of FGL2A mRNA (PMID 33138996)
- [perfluorooctane sulfonic acid co-treated with perfluorooctanoic acid co-treated with perfluoro-n-nonanoic acid] results in increased expression of FKBP1B mRNA (PMID 33138996)
